Members of one enzyme class:

- With NAD(+) or NADP(+) as acceptor
- With a cytochrome as acceptor
- With oxygen as acceptor
- With a disulfide as acceptor
- With a quinone or similar compound as acceptor
- With an nitrogenous group as acceptor
- With an iron-sulfur protein as acceptor
- With other, known, acceptors
- With other acceptors

These make up enzyme class EC 1.8.-.-: Oxidoreductases > Acting on a sulfur group of donors.
